Hydrogenotrophs-Based Biological Biogas Upgrading Technologies
Hydrogenotrophs-Based Biological Biogas Upgrading Technologies. Tatsiana Antukh, et al. Front Bioeng Biotechnol. 2022;10:833482. PMC9085624, F1

Schematic diagram of the acetate-oxidizing bacteria assisted metabolic pathway via H2-substrate and hydrogenotrophic methanogenesis.
